Rnf220 (MGI:MGI:1913993)
GO-CAM causal activity model. Organism: Mus musculus.

Annotated activities:
- Rnf220 acts causally upstream of or within regulation of transcription regulatory region DNA binding [sequence orthology: PMID 32094113]
- Rnf220 acts causally upstream of or within positive regulation of transcription by RNA polymerase II [sequence orthology: PMID 32094113]
- Rnf220 acts causally upstream of or within protein monoubiquitination (output PR:000050552) [genetic interaction: PMID 32094113]
- Rnf220 acts causally upstream of or within noradrenergic neuron development (occurs in locus coeruleus) [mutant phenotype: PMID 32094113]
- Rnf220 acts causally upstream of or within dorsal/ventral neural tube patterning [mutant phenotype: PMID 30177510]
- Rnf220 acts causally upstream of or within protein monoubiquitination [sequence orthology: PMID 32094113]
- Rnf220 acts causally upstream of or within protein monoubiquitination (output PR:000050550) [genetic interaction: PMID 32094113]
- Rnf220 has protein binding; input Zc4h2 [physical interaction: PMID 32094113]
- Rnf220 has ubiquitin protein ligase activity [direct assay: PMID 20170641]